Glucose transport regulation by the Akt/TSC pathway
The Tuberous Sclerosis Complex Regulates Trafficking of Glucose Transporters and Glucose Uptake. Xiuyun Jiang, et al. Am J Pathol. 2008 Jun;172(6):1748-1756. PMC2408433, F1

Model of glucose transport regulation by the Akt/TSC pathway. Growth factors (eg, insulin) and energy substrate availability (eg, glucose) regulate TSC1/TSC2 activity through Akt and AMPK, respectively to modulate mTOR function in promoting HIF1α protein synthesis and the activity of CLIP170 on microtubule plus-end growth. Akt and AMPK further regulate trafficking of hexose transporters such as Glut4 via the AS160/Rab pathway.

Possible Homo sapiens genes, matched automatically to the figure's text: TSC1, MTOR, TSC2, RHEB
Possible Mus musculus genes, matched automatically to the figure's text: Tsc1, Mtor, Tsc2, Rheb
